Reaction: 4-Androsten-3alpha-ol-17-one + NADPH = 4-Androsten-3alpha,17alpha-diol + NADP(+)
Not balanced or not checked.

The same reaction in each source database:
- SABIO-RK: H+ + NADPH + 4-Androsten-3alpha-ol-17-one = NADP+ + 4-Androsten-3alpha,17alpha-diol

Names: 3(or 17)alpha-hydroxysteroid dehydrogenase
EC numbers: 1.1.1.209 (3(or 17)alpha-hydroxysteroid dehydrogenase)
Source identifiers: SABIO-RK 13079
MetaNetX MNXR131732
